Reaction: Quillaic acid 3-O-beta-D-xylosyl-1,3-(beta-D-galactosyl-1,2)-beta-D-glucuronide-28-O-beta-D-apiosyl-1,3-beta-D-xylosyl-1,4-alpha-L-rhamnosyl-1,2-beta-D-fucoside <=> Quillaic acid 3-O-beta-D-xylosyl-1,3-(beta-D-galactosyl-1,2)-beta-D-glucuronide 28-O-beta-D-apiosyl-1,3-beta-D-xylosyl-1,4-(beta-D-glucosyl-1,3)-alpha-L-rhamnosyl-1,2-(alpha-L-rhamnosyl-1,3)-4-O-acetyl-beta-D-fucoside
KEGG reaction R13165

Equation
Quillaic acid 3-O-beta-D-xylosyl-1,3-(beta-D-galactosyl-1,2)-beta-D-glucuronide-28-O-beta-D-apiosyl-1,3-beta-D-xylosyl-1,4-alpha-L-rhamnosyl-1,2-beta-D-fucoside <=> Quillaic acid 3-O-beta-D-xylosyl-1,3-(beta-D-galactosyl-1,2)-beta-D-glucuronide 28-O-beta-D-apiosyl-1,3-beta-D-xylosyl-1,4-(beta-D-glucosyl-1,3)-alpha-L-rhamnosyl-1,2-(alpha-L-rhamnosyl-1,3)-4-O-acetyl-beta-D-fucoside

Compounds
- Quillaic acid 3-O-beta-D-xylosyl-1,3-(beta-D-galactosyl-1,2)-beta-D-glucuronide-28-O-beta-D-apiosyl-1,3-beta-D-xylosyl-1,4-alpha-L-rhamnosyl-1,2-beta-D-fucoside (C22664, C69H108O36)
- Quillaic acid 3-O-beta-D-xylosyl-1,3-(beta-D-galactosyl-1,2)-beta-D-glucuronide 28-O-beta-D-apiosyl-1,3-beta-D-xylosyl-1,4-(beta-D-glucosyl-1,3)-alpha-L-rhamnosyl-1,2-(alpha-L-rhamnosyl-1,3)-4-O-acetyl-beta-D-fucoside (C22666, C83H130O46)

Pathways
- Biosynthesis of various plant secondary metabolites (map00999)
- Metabolic pathways (map01100)
- Biosynthesis of secondary metabolites (map01110)

Modules
- QS-7 biosynthesis, 2,3-epoxysqualene => QS-7 (M00971)

Orthologs
- O-acetyltransferase (ACT1, K26493)
- alpha-1,3-rhamnosyltransferase (UGT73B44, K26494)
- beta-1,3-glucosyltransferase (UGT91AP1, K26495)

Comment
- acetyltransferase / rhamnosyltransferase / glucosyltransferase
- unclear reaction

References
- Reed J et al. Elucidation of the pathway for biosynthesis of saponin adjuvants from the soapbark tree. Science 379:1252-1264 (2023) PMID:36952412
